# TET3
Organism: Homo sapiens
Identifier: O43151
Protein name: Methylcytosine dioxygenase TET3

Regulation collected from pathway and interaction resources:
1. AR (Androgen receptor) regulates transcription of TET3 [HTRIdb; PMID 20610535]
2. hsa-miR-29a-3p targets the mRNA of TET3 [miRTarBase; PMID 23820384]

Intercellular roles and location: intracellular